Quantitative modeling of pentose phosphate pathway response to oxidative stress reveals a cooperative regulatory strategy
PMC9287814
